EC 4.2.1.182: phosphomevalonate dehydratase

Reaction catalysed:
- (R)-5-phosphomevalonate = (2E)-3-methyl-5-phosphooxypent-2-enoate + H2O
Comments:
- The enzyme catalyzes a step in an archaeal prenyl diphosphate biosynthesis pathway.
- It belongs to the aconitase X family, and contains a [4Fe-4S] cluster.
Class: Lyases (EC 4.-.-.-) > Carbon-oxygen lyases (EC 4.2.-.-) > Hydro-lyases (EC 4.2.1.-)
Rhea reactions: (R)-5-phosphomevalonate = (2E)-3-methyl-5-phosphooxypent-2-enoate + H2O (RHEA:78975)
Cofactors recorded on its proteins: [4Fe-4S] cluster (5)
Pathways recorded on its proteins:
- Isoprenoid biosynthesis; isopentenyl diphosphate biosynthesis via mevalonate pathway (22)

Swiss-Prot proteins (22 in 17 organisms):
- Aeropyrum pernix (strain ATCC 700893 / DSM 11879 / JCM 9820 / NBRC 100138 / K1): APE_2087.1 (Q9YA51), APE_2089 (Q9YA49)
- Archaeoglobus fulgidus (strain ATCC 49558 / DSM 4304 / JCM 9628 / NBRC 100126 / VC-16): AF_0055 (O30181)
- Methanocaldococcus jannaschii (strain ATCC 43067 / DSM 2661 / JAL-1 / JCM 10045 / NBRC 100440) (Methanococcus jannaschii): MJ1313 (Q58709), MJ1407 (Q58802)
- Methanocella arvoryzae (strain DSM 22066 / NBRC 105507 / MRE50): UNCMA_29450 (Q0W8R3)
- Methanococcoides burtonii (strain DSM 6242 / NBRC 107633 / OCM 468 / ACE-M): Mbur_1471 (Q12VZ8)
- Methanopyrus kandleri (strain AV19 / DSM 6324 / JCM 9639 / NBRC 100938): MK1486 (Q8TVA6)
- Methanosarcina acetivorans (strain ATCC 35395 / DSM 2834 / JCM 12185 / C2A): MA_0244 (Q8TU30)
- Methanosarcina mazei (strain ATCC BAA-159 / DSM 3647 / Goe1 / Go1 / JCM 11833 / OCM 88) (Methanosarcina frisia): MM_1525 (Q8PWQ1), MM_1524 (Q8PWQ2)
- Methanothermobacter thermautotrophicus (strain ATCC 29096 / DSM 1053 / JCM 10044 / NBRC 100330 / Delta H) (Methanobacterium thermoautotrophicum): MTH_1421 (O27472), MTH_1530 (O27573)
- Methanothrix thermoacetophila (strain DSM 6194 / JCM 14653 / NBRC 101360 / PT) (Methanosaeta thermophila): Mthe_0208 (A0B5N2)
- Pyrococcus abyssi (strain GE5 / Orsay): PYRAB16150 (Q9UY93)
- Pyrococcus furiosus (strain ATCC 43587 / DSM 3638 / JCM 8422 / Vc1): PF0391 (Q8U3R5)
- Pyrococcus horikoshii (strain ATCC 700860 / DSM 12428 / JCM 9974 / NBRC 100139 / OT-3): PH0353 (O58091)
- Thermococcus gammatolerans (strain DSM 15229 / JCM 11827 / EJ3): TGAM_1119 (C5A5V9)
- Thermococcus kodakarensis (strain ATCC BAA-918 / JCM 12380 / KOD1) (Pyrococcus kodakaraensis (strain KOD1)): TK1249 (Q5JGJ6), TK1248 (Q5JGJ7)
- Thermococcus onnurineus (strain NA1): TON_0513 (B6YU58)
- Thermococcus sibiricus (strain DSM 12597 / MM 739): TSIB_1943 (C6A011)
